(5S)-hydroperoxy-(6E,8Z,11Z,14Z,17Z)-eicosapentaenoate = leukotriene A5 + H2O
Rhea reaction RHEA:85591

Participants:
- (5S)-hydroperoxy-(6E,8Z,11Z,14Z,17Z)-eicosapentaenoate [5(S)-HpEPE(1−)]: CHEBI:195399; formula C20H29O4, charge -1; SMILES CC/C=C\C/C=C\C/C=C\C/C=C\C=C\[C@H](CCCC(=O)[O-])OO
- leukotriene A5 [leukotriene A5(1−)]: CHEBI:234473; formula C20H27O3, charge -1; SMILES CC/C=C\C/C=C\C/C=C\C=C\C=C\[C@@H]1O[C@H]1CCCC(=O)[O-]
- H2O [water]: CHEBI:15377; formula H2O, charge 0; SMILES O
Reaction SMILES (left to right): CC/C=C\C/C=C\C/C=C\C/C=C\C=C\[C@H](CCCC(=O)[O-])OO>>CC/C=C\C/C=C\C/C=C\C=C\C=C\[C@@H]1O[C@H]1CCCC(=O)[O-].[H]O[H]
Status: approved, chemically balanced.

Enzymes curated in Swiss-Prot (4 proteins, 4 organisms):
- Homo sapiens (Human): ALOX5, Polyunsaturated fatty acid 5-lipoxygenase (P09917; physiological direction left-to-right; experimental; PMID:32841762)
- Mesocricetus auratus (Golden hamster): ALOX5, Polyunsaturated fatty acid 5-lipoxygenase (P51399; physiological direction left-to-right; by similarity)
- Mus musculus (Mouse): Alox5, Polyunsaturated fatty acid 5-lipoxygenase (P48999; physiological direction left-to-right; by similarity)
- Rattus norvegicus (Rat): Alox5, Polyunsaturated fatty acid 5-lipoxygenase (P12527; physiological direction left-to-right; by similarity)

Literature: PMID:32841762
